Organism: Prosthecochloris aestuarii (strain DSM 271 / SK 413)

Member: D-alanine--D-alanine ligase, gene ddl (Paes_1480), UniProt B4S8W3, EC 6.3.2.4
  2 D-alanine + ATP = D-alanyl-D-alanine + ADP + phosphate + H(+) [RHEA:11224]
  Cofactors: Mg(2+), Mn(2+)
  Location: Cytoplasm
  Function: Cell wall formation.
  Evidence for the pathway: by sequence model
Member: Phospho-N-acetylmuramoyl-pentapeptide-transferase, gene mraY (Paes_2266), UniProt B4S6R2, EC 2.7.8.13
  UDP-N-acetyl-alpha-D-muramoyl-L-alanyl-gamma-D-glutamyl-meso-2,6-diaminopimeloyl-D-alanyl-D-alanine + di-trans,octa-cis-undecaprenyl phosphate = di-trans,octa-cis-undecaprenyl diphospho-N-acetyl-alpha-D-muramoyl-L-alanyl-D-glutamyl-meso-2,6-diaminopimeloyl-D-alanyl-D-alanine + UMP [RHEA:28386]
  Cofactors: Mg(2+)
  Location: Cell inner membrane; Multi-pass membrane protein
  Evidence for the pathway: by sequence model
Member: UDP-N-acetylglucosamine 1-carboxyvinyltransferase, gene murA (Paes_0698), UniProt B4S6J0, EC 2.5.1.7
  phosphoenolpyruvate + UDP-N-acetyl-alpha-D-glucosamine = UDP-N-acetyl-3-O-(1-carboxyvinyl)-alpha-D-glucosamine + phosphate [RHEA:18681]
  Location: Cytoplasm
  Function: Cell wall formation. Adds enolpyruvyl to UDP-N-acetylglucosamine.
  Evidence for the pathway: by sequence model
Member: UDP-N-acetylmuramate--L-alanine ligase, gene murC (Paes_2262), UniProt B4S6Q8, EC 6.3.2.8
  UDP-N-acetyl-alpha-D-muramate + L-alanine + ATP = UDP-N-acetyl-alpha-D-muramoyl-L-alanine + ADP + phosphate + H(+) [RHEA:23372]
  Location: Cytoplasm
  Evidence for the pathway: by sequence model
Member: UDP-N-acetylglucosamine--N-acetylmuramyl-(pentapeptide) pyrophosphoryl-undecaprenol N-acetylglucosamine transferase, gene murG (Paes_2263), UniProt B4S6Q9, EC 2.4.1.227
  di-trans,octa-cis-undecaprenyl diphospho-N-acetyl-alpha-D-muramoyl-L-alanyl-D-glutamyl-meso-2,6-diaminopimeloyl-D-alanyl-D-alanine + UDP-N-acetyl-alpha-D-glucosamine = di-trans,octa-cis-undecaprenyl diphospho-[N-acetyl-alpha-D-glucosaminyl-(1->4)]-N-acetyl-alpha-D-muramoyl-L-alanyl-D-glutamyl-meso-2,6-diaminopimeloyl-D-alanyl-D-alanine + UDP + H(+) [RHEA:31227]
  Location: Cell inner membrane; Peripheral membrane protein; Cytoplasmic side
  Evidence for the pathway: by sequence model
Member: Glutamate racemase, gene murI (Paes_1797), UniProt B4S417, EC 5.1.1.3
  L-glutamate = D-glutamate [RHEA:12813]
  Function: Provides the (R)-glutamate required for cell wall biosynthesis.
  Evidence for the pathway: by sequence model

Pathway: peptidoglycan biosynthesis (cell wall biogenesis) in Prosthecochloris aestuarii (strain DSM 271 / SK 413).
